MNXR131568: reaction in the MetaNetX namespace

Reaction: D-Phenylalaninamide (MNXM167574) + H(+) (MNXM1) + H2O (WATER) = D-phenylalanine (MNXM2365) + NH4(+) (MNXM729302)
Mass and charge balanced.
Compounds:
- D-Phenylalaninamide (MNXM167574; sabiorkM:28108), C9H12N2O, charge 0, SMILES N=C(O)[C@H](N)CC1=CC=CC=C1
- H(+) (MNXM1; mnx:PROTON), H, charge 1, SMILES [H+]
- H2O (WATER; mnx:WATER), H2O, charge 0, SMILES [H]O[H]
- D-phenylalanine (MNXM2365; chebi:57981), C9H11NO2, charge 0, SMILES [NH3+][C@H](CC1=CC=CC=C1)C(=O)[O-]
- NH4(+) (MNXM729302; chebi:28938), H4N, charge 1, SMILES [H][N+]([H])([H])[H]
EC numbers: 3.5.1

The same reaction in each source database:
- SABIO-RK 12890: H2O + D-Phenylalaninamide = NH3 + D-Phenylalanine
